Organism: Homo sapiens
Source: PhosphoSitePlus regulatory sites

Modified sites with a known effect (5):
- T63 phosphorylation: LKCSDCHtPLAERCF | domain LIM | function: activity, induced | process: transcription, induced | note: no change in binding to DNA or to certain proteins (NLI, PIT1, or MRG1) | PMID 15517599
- S71 phosphorylation: PLAERCFsRGESVYC | domain LIM | function: activity, induced | process: transcription, induced | note: no change in binding to DNA or to certain proteins (NLI, PIT1, or MRG1) | PMID 15517599
- Y227 phosphorylation: GRQRWGQyFRNMKRS | function: activity, induced | process: transcription, induced | note: no change in binding to DNA or to certain proteins (NLI, PIT1, or MRG1) | PMID 15517599
- S234 phosphorylation: YFRNMKRsRGGSKSD | function: activity, induced | process: transcription, induced | note: no change in binding to DNA or to certain proteins (NLI, PIT1, or MRG1) | PMID 15517599
- S238 phosphorylation: MKRSRGGsKSDKDSV | function: activity, induced | process: transcription, induced | note: no change in binding to DNA or to certain proteins (NLI, PIT1, or MRG1) | PMID 15517599

Protein: LHX3 (LIM homeobox 3)
Protein type: DNA-binding; Transcription factor
UniProt: Q9UBR4
